Ligand: MRC1
Organism: Homo sapiens
Protein name: Macrophage mannose receptor 1

Receptors in cell-cell communication lists:
- PTPRC (Receptor-type tyrosine-protein phosphatase C): listed by ConnectomeDB2025, ICELLNET v2, LIANA consensus, LRdb, connectomeDB2020; plasma membrane ligand; inferred from the human pair; PMID 27601670, 10575006
- SIGLEC1 (Sialoadhesin): listed by ConnectomeDB2025; inferred from the human pair; PMID 10575006